Pathway figure: Recent achievements in the synthesis of benzimidazole derivatives
Paper: Recent achievements in the synthesis of benzimidazole derivatives. Nguyen Thi Chung, et al. RSC Adv. 2023 Oct 31;13(46):32734-32771. PMC10628531, S83

Caption: Yu et al. established an efficient approach to access benzimidazoles by the reaction between aromatic primary amines and o-phenylenediamines using Fe(NO3)3 and TEMPO (2,2,6,6-tetramethyl-1-piperidinyloxyl) as a catalytic system and air as an oxidant. Various products were formed in good to excellent yields under aerobic and solvent-free conditions (). A tentative reaction pathway was presented.
